Curated chemical-gene interactions, Comparative Toxicogenomics Database
Organism: Xenopus laevis

Effects on cell and tissue processes:
- the compound affects amphibian larval development, in Tail (PMID 23866729)

Compound: tetrachloroisophthalonitrile (MeSH C005806)
